Organism: Mus musculus

Receptors in cell-cell communication lists:
1. Havcr1 (Hepatitis A virus cellular receptor 1 homolog): listed by ConnectomeDB2025; PMID 15793576, 28949386

Ligand: Timd4
Protein name: T-cell immunoglobulin and mucin domain-containing protein 4